Organism: Homo sapiens
Source: UbiBrowser, known E3 ligase substrates

Substrates (71):
- ACE2 (angiotensin converting enzyme 2): PMID 33511555
- AKT1 (AKT serine/threonine kinase 1): PMID 24658274
- AKT2 (AKT serine/threonine kinase 2): PMID 22632973
- AURKB (aurora kinase B): PMID 26697838
- BCR/ABL fusion: PMID 31044085
- BORA (BORA aurora kinase A activator): PMID 26697838
- BRCA1 (BRCA1 DNA repair associated): PMID 25659039
- BRCA2 (BRCA2 DNA repair associated): PMID 24658274
- BTG2 (BTG anti-proliferation factor 2): PMID 19615363
- BTRC (beta-transducin repeat containing E3 ubiquitin protein ligase): PMID 24658274
- CARM1 (coactivator associated arginine methyltransferase 1): PMID 27309807, 27867975
- CCNA2 (cyclin A2): PMID 24658274
- CCND1 (cyclin D1): PMID 11439327
- CCNE1 (cyclin E1): PMID 11237742
- CDH1 (cadherin 1): PMID 26474281
- CDK8 (cyclin dependent kinase 8): PMID 22898779
- CDK9 (cyclin dependent kinase 9): PMID 11689688
- CDKN1A (cyclin dependent kinase inhibitor 1A): PMID 12393444
- CDKN1B (cyclin dependent kinase inhibitor 1B): PMID 19112177
- CDKN1C (cyclin dependent kinase inhibitor 1C): PMID 20805359
- CDT1 (chromatin licensing and DNA replication factor 1): PMID 12840033
- CEBPA (CCAAT enhancer binding protein alpha): PMID 34002296
- CTNNB1 (catenin beta 1): PMID 22199232
- CYGB (cytoglobin): PMID 28948618
- DCTN6 (dynactin subunit 6): PMID 33989513
- DUSP1 (dual specificity phosphatase 1): PMID 19034960
- E2: PMID 19828607
- E2F1 (E2F transcription factor 1): PMID 11245432
- E7: PMID 15113913
- ELF4 (E74 like ETS transcription factor 4)
- ESR1 (estrogen receptor 1): PMID 23770852
- FGD1 (FYVE, RhoGEF and PH domain containing 1): PMID 22199232
- FOXO1 (forkhead box O1)
- FOXO3 (forkhead box O3): PMID 21841822
- ICAM1 (intercellular adhesion molecule 1): PMID 28802579
- ING3 (inhibitor of growth family member 3): PMID 22199232
- JAK3 (Janus kinase 3): PMID 24658274
- KMT2A (lysine methyltransferase 2A): PMID 17908926
- MEFV (MEFV innate immunity regulator, pyrin): PMID 24658274
- MYBL2 (MYB proto-oncogene like 2): PMID 10871850
- MYC (MYC proto-oncogene, bHLH transcription factor): PMID 15103331
- NBN (nibrin): PMID 24658274
- NFKBIA (NFKB inhibitor alpha): PMID 22199232
- NFKBIE (NFKB inhibitor epsilon): PMID 22199232
- NKX3-1 (NK3 homeobox 1): PMID 27065334
- NUDT1 (nudix hydrolase 1): PMID 28947420
- ORC1 (origin recognition complex subunit 1): PMID 24658274
- PDCD4 (programmed cell death 4): PMID 30760284
- PHB1 (prohibitin 1): PMID 24658274
- POLR2A (RNA polymerase II subunit A): PMID 30349055
- PSMD9 (proteasome 26S subunit, non-ATPase 9): PMID 22199232
- RAG2 (recombination activating 2)
- RASSF1 (Ras association domain family member 1): PMID 18071316
- RB1 (RB transcriptional corepressor 1): PMID 17187060
- RBL2 (RB transcriptional corepressor like 2): PMID 12435635
- RND3 (Rho family GTPase 3): PMID 24045951
- RRAGA (Ras related GTP binding A): PMID 26051179
- SIPA1 (signal-induced proliferation-associated 1): PMID 21502543
- SIRT3 (sirtuin 3): PMID 24658274
- SKP2 (S-phase kinase associated protein 2)
- SMAD4 (SMAD family member 4): PMID 15314162
- SPDYA (speedy/RINGO cell cycle regulator family member A): PMID 19622356
- STK11 (serine/threonine kinase 11): PMID 25728766
- TAL1 (TAL bHLH transcription factor 1, erythroid differentiation factor): PMID 17962192
- TCF3 (transcription factor 3): PMID 4306233
- TCF7L1 (transcription factor 7 like 1): PMID 24658274
- TOB1 (transducer of ERBB2, 1): PMID 16951159
- TP53 (tumor protein p53): PMID 21127074
- TWIST1 (twist family bHLH transcription factor 1): PMID 28346424
- USP18 (ubiquitin specific peptidase 18): PMID 22199232
- YAP1 (Yes1 associated transcriptional regulator): PMID 29891922

E3 family: F-box
E3 ubiquitin ligase: SKP2 (S-phase kinase associated protein 2)
